B12-Methylmalonyl-CoA-Mutase (cpd36649) in ModelSEED biochemistry

formula C78H108CoN21O18PR2, charge 1; SMILES *[NH2+][C@@H](Cc1c[nH]c[n+]1[Co-3]123([CH2][C@H]4O[C@@H](n5cnc6c(N)ncnc65)[C@H](O)[C@@H]4O)[N]4C5=C(C)C6=[N+]1C(=CC1=[N+]2C(=C(C)C2=[N+]3[C@@](C)([C@H]4[C@H](CC(N)=O)[C@@]5(C)CCC(=O)NC[C@@H](C)OP(=O)([O-])O[C@H]3[C@@H](O)[C@@H](n4cnc5cc(C)c(C)cc54)O[C@@H]3CO)[C@@](C)(CC(N)=O)[C@@H]2CCC(N)=O)[C@@](C)(CC(N)=O)[C@@H]1CCC(N)=O)C(C)(C)[C@@H]6CCC(N)=O)C(*)=O

Synonyms: adenosylcobalamin-[methylmalonyl-CoA mutase]

MetaCyc B12-Methylmalonyl-CoA-Mutase

Formed in:
- 3 H+ + Protein-Histidines + B12-Corrinoid-Adenosyltranferase <=> RH + B12-Methylmalonyl-CoA-Mutase (rxn42654)
- 2 ATP + 5 H+ + 2 Protein-Histidines + Reduced-Flavoproteins + 2 CPD-20918 <=> 2 Triphosphate + 4 RH + Oxidized-Flavoproteins + 2 B12-Methylmalonyl-CoA-Mutase (rxn45878)